MNXR168718: reaction in the MetaNetX namespace

Reaction: CTP + H(+) + 1-octadecanoyl-2-(9Z,12Z-octadecadienoyl)-sn-glycero-3-phosphate = diphosphate + 1-octadecanoyl-2-(9Z,12Z-octadecadienoyl)-sn-glycero-3-cytidine-5'-diphosphate
Mass and charge balanced.
Compounds:
- CTP (MNXM1103718; chebi:37563), C9H12N3O14P3, charge -4, SMILES NC1=NC(=O)N([C@@H]2O[C@H](COP(=O)([O-])OP(=O)([O-])OP(=O)([O-])[O-])[C@@H](O)[C@H]2O)C=C1
- H(+) (MNXM1; mnx:PROTON), H, charge 1, SMILES [H+]
- 1-octadecanoyl-2-(9Z,12Z-octadecadienoyl)-sn-glycero-3-phosphate (MNXM32532; chebi:77098), C39H71O8P, charge -2, SMILES CCCCC/C=C\C/C=C\CCCCCCCC(=O)O[C@H](COC(=O)CCCCCCCCCCCCCCCCC)COP(=O)([O-])[O-]
- diphosphate (MNXM11; chebi:33019), HO7P2, charge -3, SMILES [H]OP(=O)([O-])OP(=O)([O-])[O-]
- 1-octadecanoyl-2-(9Z,12Z-octadecadienoyl)-sn-glycero-3-cytidine-5'-diphosphate (MNXM1369594; chebi:85352), C48H83N3O15P2, charge -2, SMILES CCCCC/C=C\C/C=C\CCCCCCCC(=O)O[C@H](COC(=O)CCCCCCCCCCCCCCCCC)COP(=O)([O-])OP(=O)([O-])OC[C@H]1O[C@@H](N2C=CC(N)=NC2=O)[C@H](O)[C@@H]1O

The same reaction in each source database:
- Rhea 45660: 1-octadecanoyl-2-(9Z,12Z-octadecadienoyl)-sn-glycero-3-phosphate + CTP + H(+) = 1-octadecanoyl-2-(9Z,12Z-octadecadienoyl)-sn-glycero-3-cytidine-5'-diphosphate + diphosphate
